# Choanal Atresia
Organism: Homo sapiens
Source: DisGeNet, disease

Members (12):
CHD7, EFTUD2, FAM20C, FGFR2, FGFR3, FOXE1, PTPN14, SALL4, SEMA3E, SPINT2, TXNL4A, USP9X